Pathway figure: Schematic illustration of the mechanisms by which Akt is activated in cancer cells with mitochondrial respiration injury
Paper: Mitochondrial respiration defects in cancer cells cause activation of Akt survival pathway through a redox-mediated mechanism. Hélène Pelicano, et al. J Cell Biol. 2006 Dec 18;175(6):913-923. PMC2064701, Figure 9

Caption: Schematic illustration of the mechanisms by which Akt is activated in cancer cells with mitochondrial respiration injury. Genetic factors (mtDNA mutations/deletions) and environmental factors (hypoxic conditions) cause defects in mitochondrial respiration and render the cancer cells highly dependent on glycolysis for ATP generation. This metabolic alteration leads to an increase in NADH caused by the lack of its utilization by the respiratory chain and a decrease in NADPH from the PPP. The increased NADH effectively competes with NADPH and compromises the ability of NADPH/Trx to keep PTEN protein in the reduced state, leading to inactivation of PTEN and activation of Akt. The solid arrows indicate increased activity in the respective steps; the dashed arrows indicate decreased activity.
